Curated chemical-gene interactions, Comparative Toxicogenomics Database
Organism: Mus musculus

The compound results in increased expression of protein:
- Ccne2 (PMID 15767783)

Interactions in context:
- [Zinc deficiency promotes the reaction [TRP53 gene mutant form results in increased susceptibility to the compound]] which results in increased expression of DAD1 mRNA (PMID 12517797)
- [Zinc deficiency promotes the reaction [TRP53 gene mutant form results in increased susceptibility to the compound]] which results in increased expression of DDX6 mRNA (PMID 12517797)
- [Zinc deficiency promotes the reaction [TRP53 gene mutant form results in increased susceptibility to the compound]] which results in increased expression of DRD2 mRNA (PMID 12517797)
- [Zinc deficiency promotes the reaction [TRP53 gene mutant form results in increased susceptibility to the compound]] which results in decreased expression of FEN1 mRNA (PMID 12517797)
- [Zinc deficiency promotes the reaction [TRP53 gene mutant form results in increased susceptibility to the compound]] which results in increased expression of HMGA1 mRNA (PMID 12517797)
- [Zinc deficiency promotes the reaction [TRP53 gene mutant form results in increased susceptibility to the compound]] which results in increased expression of KRT1 mRNA (PMID 12517797)
- [Zinc deficiency promotes the reaction [TRP53 gene mutant form results in increased susceptibility to the compound]] which results in increased expression of KRT14 protein (PMID 12517797)
- [Zinc deficiency inhibits the reaction [PTGS2 gene mutant form results in decreased susceptibility to the compound]] which results in increased expression of LTA4H protein (PMID 17985342)
- [Zinc deficiency promotes the reaction [TRP53 gene mutant form results in increased susceptibility to the compound]] which results in increased expression of PJA1 mRNA (PMID 12517797)
- [Zinc deficiency promotes the reaction [TRP53 gene mutant form results in increased susceptibility to the compound]] which results in increased expression of PNMT mRNA (PMID 12517797)
- PTGS2 gene mutant form results in decreased susceptibility to the compound (PMID 17985342, 20857495)
- Zinc deficiency inhibits the reaction [PTGS2 gene mutant form results in decreased susceptibility to the compound] (PMID 17985342, 20857495)
- [Zinc deficiency promotes the reaction [TRP53 gene mutant form results in increased susceptibility to the compound]] which results in increased expression of RNASEL mRNA (PMID 12517797)
- [Zinc deficiency promotes the reaction [TRP53 gene mutant form results in increased susceptibility to the compound]] which results in increased expression of SDF4 mRNA (PMID 12517797)
- [Zinc deficiency promotes the reaction [TRP53 gene mutant form results in increased susceptibility to the compound]] which results in increased expression of SPINK1 mRNA (PMID 12517797)
- [Zinc deficiency promotes the reaction [TRP53 gene mutant form results in increased susceptibility to the compound]] which results in increased expression of TNFRSF8 mRNA (PMID 12517797)
- [Zinc deficiency promotes the reaction [TRP53 gene mutant form results in increased susceptibility to the compound]] which results in increased expression of TNFSF4 mRNA (PMID 12517797)
- TRP53 gene mutant form results in increased susceptibility to the compound (PMID 12517797)
- TRP53 protein results in decreased susceptibility to [Zinc deficiency co-treated with the compound] (PMID 12517797)
- Zinc deficiency promotes the reaction [TRP53 gene mutant form results in increased susceptibility to the compound] (PMID 12517797)
- [Zinc deficiency promotes the reaction [TRP53 gene mutant form results in increased susceptibility to the compound]] which results in decreased expression of WNT10B mRNA (PMID 12517797)

Compound: nitrosobenzylmethylamine (MeSH C014707)
